Category: hedgehog
Organism: Homo sapiens
Source: HGNC, functional category of intercellular communication
Parent category: ligand

Members (3):
DHH, IHH, SHH